# Protocadherin gamma-C3 (gene PCDHGC3, UniProt Q9UN70, HMDBP07929, locus 5q31); also called PC-43, PCDH-gamma-C3, Protocadherin-2, Protocadherin-43

Organism: Homo sapiens
Location: Cell membrane; Single-pass type I membrane protein
General function: Involved in calcium ion binding
Specific function: Potential calcium-dependent cell-adhesion protein. May be involved in the establishment and maintenance of specific neuronal connections in the brain
Domains: Cadherin (PF00028), Cadherin_2 (PF08266)

## Associated metabolites
Calcium

## Gene Ontology
Component: cell part; membrane; plasma membrane
Function: ion binding; cation binding; metal ion binding; binding; calcium ion binding
Process: cellular process; cell adhesion; cell-cell adhesion; homophilic cell adhesion

## References
PMID 15489334, PMID 10380929, PMID 8508762, PMID 9360932